Regulon: PdxR2 regulon
Organism: Ralstonia metallidurans CH34
Source: RegPrecise 3
Regulator type: Transcription factor
Size: 4 genes in 2 operons
Method: comparative genomics reconstruction; positions are relative to the first gene's start codon
Biological process: Pyridoxine/pyridoxal homeostasis
Effector: Pyridoxal-5-phosphate
Regulator family: GntR/MocR
Regulator locus tag: Rmet_4117
Regulog: PdxR2 - Ralstonia

Regulated operons:
- pdxR2. Site: TTTGCCCTATGCCAAT at -139 (score 5). Genes: pdxR2 (Rmet_4117): Predicted transcriptional regulator of pyridoxine metabolism, GntR/MocR family.
- COG0325-pdxK-pdxZ. Site: TTTGTCCTATGACAAT at -79 (score 5.8). Genes: COG0325 (Rmet_4113): Predicted pyridoxal phosphate-dependent enzyme, YBL036C type; pdxK (Rmet_4114): Pyridoxal kinase (EC 2.7.1.35); pdxZ (Rmet_4115): Short hypothetical protein in pyridoxine metabolism.
